Reaction: L-Selenomethionine <=> Selenomethionine Se-oxide
KEGG reaction R04775

## Equation
L-Selenomethionine <=> Selenomethionine Se-oxide

## Compounds
L-Selenomethionine (C05335, C5H11NO2Se)
Selenomethionine Se-oxide (C05708, C5H11NO3Se)

## Substrate-product pairs
L-Selenomethionine / Selenomethionine Se-oxide (RC01957)

## Comment
incomplete reaction
